Pathway: malonyl-CoA biosynthesis
Organism: Lactococcus lactis subsp. cremoris (strain SK11)

Class: Lipid metabolism

Sub-pathway: malonyl-CoA from acetyl-CoA
Step 1 of 1: Acetyl-coenzyme A carboxylase carboxyl transferase subunit beta, gene accD (LACR_0829), UniProt Q030J0, EC 2.1.3.15
  N(6)-carboxybiotinyl-L-lysyl-[protein] + acetyl-CoA = N(6)-biotinyl-L-lysyl-[protein] + malonyl-CoA [RHEA:54728]
  Cofactors: Zn(2+)
  Location: Cytoplasm
  Function: Component of the acetyl coenzyme A carboxylase (ACC) complex. Biotin carboxylase (BC) catalyzes the carboxylation of biotin on its carrier protein (BCCP) and then the CO(2) group is transferred by the transcarboxylase to acetyl-CoA to form malonyl-CoA.
  Evidence for the pathway: by sequence model
